MNXR95669: Aldo-keto reductase family 1, member C4 (chlordecone reductase; 3-alpha hydroxysteroid dehydrogenase, type I; dihydrodiol dehydrogenase 4)

Reaction: NADH (MNXM10) + H(+) (MNXM1) + 7alpha,12alpha-dihydroxy-5beta-cholestan-3-one (MNXM727178) = 5beta-cholestane-3alpha,7alpha,12alpha-triol (MNXM730486) + NAD(+) (MNXM8)
Mass and charge balanced.
Compounds:
- NADH (MNXM10; chebi:57945), C21H27N7O14P2, charge -2, SMILES NC(=O)C1=CN([C@@H]2O[C@H](COP(=O)([O-])OP(=O)([O-])OC[C@H]3O[C@@H](N4C=NC5=C4N=CN=C5N)[C@H](O)[C@@H]3O)[C@@H](O)[C@H]2O)C=CC1
- H(+) (MNXM1; mnx:PROTON), H, charge 1, SMILES [H+]
- 7alpha,12alpha-dihydroxy-5beta-cholestan-3-one (MNXM727178; chebi:2288), C27H46O3, charge 0, SMILES CC(C)CCC[C@@H](C)[C@H]1CC[C@H]2[C@@H]3[C@H](O)C[C@@H]4CC(=O)CC[C@]4(C)[C@H]3C[C@H](O)[C@]12C
- 5beta-cholestane-3alpha,7alpha,12alpha-triol (MNXM730486; chebi:16496), C27H48O3, charge 0, SMILES CC(C)CCC[C@@H](C)[C@H]1CC[C@H]2[C@@H]3[C@H](O)C[C@@H]4C[C@H](O)CC[C@]4(C)[C@H]3C[C@H](O)[C@]12C
- NAD(+) (MNXM8; chebi:57540), C21H26N7O14P2, charge -1, SMILES NC(=O)C1=CC=C[N+]([C@@H]2O[C@H](COP(=O)([O-])OP(=O)([O-])OC[C@H]3O[C@@H](N4C=NC5=C4N=CN=C5N)[C@H](O)[C@@H]3O)[C@@H](O)[C@H]2O)=C1
EC numbers: 1.1.1.213 (3alpha-hydroxysteroid dehydrogenase (Re-specific)); 1.1.1.50 (3alpha-hydroxysteroid 3-dehydrogenase (Si-specific))

The same reaction in each source database:
- BiGG AKR1C42 (Aldo-keto reductase family 1, member C4 (chlordecone reductase; 3-alpha hydroxysteroid dehydrogenase, type I; dihydrodiol dehydrogenase 4)): Nicotinamide adenine dinucleotide + 3alpha,7alpha,12alpha-Trihydroxy-5beta-cholestane = H+ + Nicotinamide adenine dinucleotide - reduced + 7alpha,12alpha-Dihydroxy-5beta-cholestan-3-one
- KEGG R04824 (3alpha,7alpha,12alpha-trihydroxy-5beta-cholestane:NAD+ oxidoreductase (B-specific)): 3alpha,7alpha,12alpha-Trihydroxy-5beta-cholestane + NAD+ <=> 7alpha,12alpha-Dihydroxy-5beta-cholestan-3-one + NADH + H+
- ModelSEED rxn03295 (3alpha,7alpha,12alpha-Trihydroxy-5beta-cholestane:NAD+ oxidoreductase (B-specific); 3alpha,7alpha,12alpha-Trihydroxy-5beta-cholestane:NAD+; R04824; oxidoreductase (B-specific)): NAD + 3alpha,7alpha,12alpha-Trihydroxycoprostane = NADH + H+ + 7alpha,12alpha-Dihydroxy-5beta-cholestan-3-one
- VMH AKR1C42: h + Nicotinamide adenine dinucleotide - reduced + 7alpha,12alpha-dihydroxy-5beta-cholestan-3-one => Nicotinamide adenine dinucleotide + 5beta-cholestane-3alpha,7alpha,12alpha-triol
